Irak1bp1 (MGI:MGI:1929475)
Organism: Mus musculus
Type: Gene Ontology causal activity model

Annotated activities:
- Irak1bp1 has signaling adaptor activity; input Ikbkb; input Irak1; part of positive regulation of canonical NF-kappaB signal transduction [direct assay, physical interaction: PMID 11096118]